Pathway figure: Highly dysregulated kynurenic acid pathway metabolites post-CA reveals similar dysfunction in humans and rats
Paper: Plasma metabolomics supports the use of long-duration cardiac arrest rodent model to study human disease by demonstrating similar metabolic alterations. Muhammad Shoaib, et al. Sci Rep. 2020;10:19707. PMC7665036, F6

Caption: Highly dysregulated kynurenic acid pathway metabolites post-CA reveals similar dysfunction in humans and rats. Plasma kynurenic acid pathway metabolite alterations in human (top) and rat (bottom) plasma after CA. The colors of each metabolite correspond to the variation of that metabolite after resuscitation as compared to control: red indicates increased levels, while green indicates decreased levels. Both human and rat plasma show a substantial increase in most kynurenic acid pathway metabolites and a substantial decrease in tryptophan levels. CON control, CA post-CA and resuscitation, y-axis peak area. Data are displayed as mean ± SEM. Statistical analyses for each metabolite were performed using Mann–Whitney U test; *P < 0.05, **P < 0.01, ***P < 0.001, and ****P < 0.0001.
